Candidate Homo sapiens genes, from OCR of the figure and alias matching: MTOR, BCL2, PDGFRB, ABCG2, NANOG, SOX2, CD44, GLI1, SMO, TCTN3, SHH, SFN

Caption: The mechanisms through which natural products exert potent anti-cancer activities by regulating the HH pathway in lung cancer. Jervine (Jer), Evodiamine (Evo), Scutellariabarbata D. Don extraction (SBE), Sulforaphane (SFN), Triptonide (TN), Curcumin (Cur), Pristimerin (PM), Cordyceps militaris Exerts (C militaris), Tectonic protein 3 (TCTN3).
Paper: Molecular Mechanisms Involving the Sonic Hedgehog Pathway in Lung Cancer Therapy: Recent Advances. Chao Ma, et al. Front Oncol. 2022;12:729088. PMC9010822, F6
Pathway figure: Molecular Mechanisms Involving the Sonic Hedgehog Pathway in Lung Cancer Therapy: Recent Advances
